Ortholog: MIO-dependent 2-aza-L-tyrosine aminomutase
KEGG ortholog K21227
Symbol: kedY4
EC: 5.4.3.-

Reactions catalysed
  Azatyrosine <=> (R)-2-Aza-beta-tyrosine (R11391)

Pathways
  Biosynthesis of enediyne antibiotics (map01059)
  Metabolic pathways (map01100)
  Biosynthesis of secondary metabolites (map01110)

Modules
  Kedarcidin 2-aza-3-chloro-beta-tyrosine moiety biosynthesis, azatyrosine => 2-aza-3-chloro-beta-tyrosyl-PCP (M00832)

Cross-references
  COG: COG2986

References
  Huang SX et al. A new member of the 4-methylideneimidazole-5-one-containing aminomutase family from the enediyne kedarcidin biosynthetic pathway. Proc Natl Acad Sci U S A 110:8069-74 (2013) doi:10.1073/pnas.1304733110
